Relations of Homo sapiens CBLN4 in Comparative Toxicogenomics Database, through Pathway Commons
Gene-to-gene relations here were derived automatically, often by joining two papers through a shared chemical. They need not mean that one gene acts on the other.

CBLN4 has its state changed by ABCC1 [PMID 12018890, 23052202, 26598702]; AQP9 [PMID 15336539, 16968895, 19100828, 23563754, 25953102, 26598702]; CSF3 [PMID 22940758, 26598702]; SLC2A1 [PMID 17064664, 26598702].
CBLN4 is affected by Arsenic Trioxide [PMID 26598702]; CGP 52608 [PMID 28238834]; aflatoxin B1 [PMID 27153756]; arsenite(3-) [PMID 23974009]; benzo[a]pyrene [PMID 22316170]; bisphenol A [PMID 31601247]; cobalt dichloride [PMID 20105288]; perfluorohexanesulfonic acid [PMID 22790973, 25812627]; perfluorooctane-1-sulfonic acid [PMID 25812627]; perfluorooctanoic acid [PMID 25812627].
CBLN4 is in a complex with RORA.